A KEGG ortholog group

Pathways
Homologous recombination (map03440)

Functional classification
KEGG Orthology (KO) > Brite Hierarchies > Protein families: genetic information processing > DNA repair and recombination proteins
Enzymes > 5. Isomerases > 5.6  Isomerases altering macromolecular conformation > 5.6.2  Enzymes altering nucleic acid conformation > 5.6.2.4  DNA 3'-5' helicase
DNA repair and recombination proteins > Prokaryotic type > DSBR (double strand breaks repair) > HR (homologous recombination) > RecBC pathway proteins

The ortholog described above: primosomal protein N' (replication factor Y) (superfamily II helicase)
KEGG ortholog K04066
Symbol: priA
EC: 5.6.2.4

Genes in model organisms
Escherichia coli K-12 MG1655: priA
Bacillus subtilis subsp. subtilis 168: priA
Mycobacterium tuberculosis H37Rv: priA
Pseudomonas aeruginosa PAO1: priA
Synechocystis sp. PCC 6803: priA

Cross-references
COG: COG1198

References
Gabbai CB and Marians KJ. Recruitment to stalled replication forks of the PriA DNA helicase and replisome-loading activities is essential for survival. DNA Repair (Amst) 9:202-9 (2010) doi:10.1016/j.dnarep.2009.12.009
Lee EH et al. The priA gene encoding the primosomal replicative n' protein of Escherichia coli. Proc Natl Acad Sci U S A 87:4620-4 (1990) PMID:2162050
